Organism: Sphingomonas wittichii RW1
Source: RegPrecise 3
Regulator type: RNA regulatory element
Size: 1 genes in 1 operons
Method: comparative genomics reconstruction; positions are relative to the first gene's start codon

Regulated operons:
- thiC. Element: TTACATCCCCGGGGA... at -147 (score 53.8). Genes: thiC (Swit_3201): Thiamin biosynthesis protein ThiC.

Regulon: TPP regulon
Biological process: Thiamine biosynthesis
Effector: Thiamine pyrophosphate
Regulator family: RF00059
Regulog: TPP - Sphingomonadales
